YetL regulon
Bacillus subtilis 168, DBTBS 4.1

Positions: relative to the transcription start

Repressed targets (2):
- yetL: SigA promoter, site GTCACAACGAATGTACGGGAGCTAATTGCGATG at -3:+31, Hirooka K, et al. (2009): FT, GS, RG
- yetM: SigA promoter, site AATATAGTTAGGCGCCTAACTAATACATA at -5:+24, Hirooka K, et al. (2009): FT, GS, RG
